# The Lactococcin G (Lactococcin G) Family (TC 1.C.25)

Transporter Classification Database family. Class 1: Channels/Pores; subclass 1.C: Pore-Forming Toxins (Proteins and Peptides).

Many organisms synthesize proteins (or peptides) which are degraded to relatively small hydrophobic or amphipathic, bioactive peptides. These peptides exhibit antibiotic, fungicidal, virucidal, hemolytic and/or tumoricidal activities by interacting with membranes and forming transmembrane channels that allow the free flow of electrolytes, metabolites and water across the phospholipid bilayers. Most of these peptides appear to function in biological warfare. There are many designations given to these bioactive peptides. They include the magainins, cecropins, melittins, defensins, bacteriocidins, etc. The proteins in each family within this functional superfamily are homologous, but they exhibit little or no significant sequence similarity with members of the other families. Thus, each family may have evolved independently. However, certain common structural features observed between members of distinct families suggest that at least some of these families share a common ancestry.

The generalized transport reaction catalyzed by channel-forming amphipathic peptides is:

small solutes, electrolytes and water (in) small solutes, electrolytes and water (out).

Bacteriocins are bacterially produced peptide antibiotics with the ability to kill a limited range of bacteria, usually but not always those that are closely related to the producer bacterium. Many of them exhibit structural features typical of members of the eukaryotic channel-forming amphipathic peptides. That is, they are usually synthesized as small precursor proteins or peptides which are processed with proteolytic elimination of their N-terminal leader sequences, and the resultant mature peptides form one, two or more putative amphipathic transmembrane α-helical spanners (TMSs). For those with two TMSs, a characteristic hinge region that separates the two putative transmembrane segments is usually observed. A similar structural arrangement occurs in the two-TMS Cecropin A proteins (TC #1.C.17).

Many bacteriocins are encoded in operons that also encode an immunity protein and an ABC transport system (TC #3.A.1) with a protease domain at the N-terminus. The ABC systems export the bacteriocins while the protease domains cleave the N-terminal leader sequence. A few bacteriocins are exported by the type II general secretory pathway rather than by ABC-type export systems. In some cases, expression of the bacteriocin-encoding operon is induced by a bacteriocin-like peptide which acts in conjunction with a two component sensor kinase-response regulator to effect induction.

Class II non lanthionine-containing heat-stable bacteriocins are small membrane active peptides of less than 10 kDa characterized by a Gly-Gly-1 Xaa+1 processing site in the bacteriocin precursor, processed by the protease domain linked to the ABC-type bacteriocin export permease (e.g., TC #3.A.1.42.2). The mature bacteriocins are predicted to form amphipathic helices with varying amounts of hydrophobicity. Subgroups in Class II bacteriocins include:

IIb, Poration complexes requiring two peptides for activity.

Many bacteriocins have been identified in addition to those tabulated in the TC system, but those listed are among the best characterized, with respect to evidence for channel formation in target bacterial membranes. Class III and IV bacteriocins (Klaenhammer, 1993) are large heat-labile proteins that function by mechanisms unrelated to those of the bacteriocins listed here.

The membrane-permeabilizing two-peptide bacteriocin, lactococcin G, consists of two different peptides, LcnG-α and LcnG-β. The bacteriocin contains several tryptophan and tyrosine residues and three putative helix-helix interacting GxxxG-motifs: G7xxxG11 and G18xxxG22 in LcnG-α and G18xxxG22 in LcnG-β. Possibly, the G7xxxG11-motif in LcnG-α and the G18xxxG22-motif in LcnG-β interact and allow the two peptides to form a parallel transmembrane helix−helix structure, with the tryptophan-rich N-terminal part of LcnG-β positioned in the outer membrane interface and the cationic C-terminal end of LcnG-α inside the cell (Oppegard et al., 2008).